ENTR1 (Homo sapiens): relations recorded in Comparative Toxicogenomics Database
Gene-to-gene relations here were derived automatically, often by joining two papers through a shared chemical. They need not mean that one gene acts on the other.

ENTR1 has its state changed by OGA.
ENTR1 is affected by 17beta-estradiol [PMID 31614463]; 17beta-hydroxy-17-methylestra-4,9,11-trien-3-one [PMID 17010196]; CGP 52608 [PMID 28238834]; FR900359 [PMID 37730182]; all-trans-retinoic acid [PMID 33167477]; aristolochic acid A [PMID 33212167]; cadmium dichloride [PMID 26472689]; cobalt dichloride [PMID 19320972, 19376846]; copper(II) sulfate [PMID 19549813]; coumarin [PMID 35688186]; disodium selenite [PMID 18175754]; doxorubicin [PMID 29803840]; enzyme inhibitor [PMID 23301498]; hydrogen peroxide [PMID 21179406]; nickel atom [PMID 25583101]; paracetamol [PMID 29067470]; silicon dioxide [PMID 25895662]; sunitinib [PMID 31533062]; temozolomide [PMID 31758290]; valproic acid [PMID 23179753, 29154799].
ENTR1 is in a complex with RORA.